Phytochemicals in Skin Photoprotection via Regulation of Nrf2
Role of Phytochemicals in Skin Photoprotection via Regulation of Nrf2. Anyamanee Chaiprasongsuk, et al. Front Pharmacol. 2022;13:823881. PMC9133606, F3

The regulatory mechanism of Nrf2-dependent antioxidant and cytoprotective actions against photoaging, inflammation and hyperpigmentation. Phytochemicals play a photoprotective role against skin photodamage directly via scavenging reactive oxygen species (ROS) and indirectly via activation of nuclear factor erythroid 2-related factor 2 (Nrf2) signaling, leading to upregulation of antioxidant and cytoprotective genes. In response to ultraviolet ray (UVR)-induced oxidative stress, ROS, produced in keratinocytes, melanocytes and fibroblasts, can modulate several related signaling pathways involved in photoaging, inflammation and melanogenesis. Exposure of human skin to UVR causes cells to produce ROS, which can modulate the signaling pathways involved in upregulation of matrix metalloproteinases (MMPs) which includes MMP-1/3/9, leading to collagen degradation, inflammation (nuclear factor kappa B also known as NF-κB and its downstream signaling) and the upregulation of melanogenesis-related genes including the microphthalmia-associated transcription factor (MITF), tyrosinase (TYR), and tyrosinase related proteins (TRP-1). Dietary phytochemicals as natural sources of antioxidants play the protective roles against UVR-induced ROS by the inhibition of ROS formation and the activation of Nrf2 signaling. In response to oxidative insults, Nrf2 is activated by the phosphorylation and disassociation of Nrf2 from Kelch-ECH associated protein 1 (Keap1), a repressor protein in the cytoplasm. Then, Nrf2 translocated to the nucleus binds to the ARE in the promoter region of downstream genes encoding antioxidant and phase II detoxifying enzymes including glutamate cysteine ligase (GCL), glutathione S-transferase (GST), NAD(P)H quinone oxidoreductase-1 (NQO-1), heme oxygenase-1 (HO-1). The activation of Nrf2 improves oxidative status of the cells and promotes cytoprotection against skin oxidative damage and inflammation. The black/red arrows and bar-headed lines mean activation and inhibition of the pathway, respectively. The dash arrow means dissociation of the Keap1–Nrf2 complex.

Possible Homo sapiens genes, matched automatically to the figure's text: KEAP1, NQO1, MMP1, MMP3, MMP9, MITF
Possible Mus musculus genes, matched automatically to the figure's text: Keap1, Nq1, 106821731, Mmp3, Mmp9, Mitf
